Enzyme: sarcosine dehydrogenase
EC 1.5.8.3
Class: Oxidoreductases > Acting on the CH-NH group of donors > With a flavin or flavoprotein as acceptor
Systematic name: sarcosine, 5,6,7,8-tetrahydrofolate:electron-transferflavoprotein oxidoreductase (demethylating,5,10-methylenetetrahydrofolate-forming)
Also called: sarcosine N-demethylase; monomethylglycine dehydrogenase; sarcosine:(acceptor) oxidoreductase (demethylating); sarcosine:electron-transfer flavoprotein oxidoreductase (demethylating)

## Reaction
sarcosine + 5,6,7,8-tetrahydrofolate + oxidized [electron-transfer flavoprotein] = glycine + 5,10-methylenetetrahydrofolate + reduced [electron-transfer flavoprotein]

## Reactions in KEGG
Sarcosine + Tetrahydrofolate + Electron-transferring flavoprotein <=> Glycine + 5,10-Methylenetetrahydrofolate + Reduced electron-transferring flavoprotein (R00611)

## Substrates
sarcosine; 5,6,7,8-tetrahydrofolate; oxidized [electron-transfer flavoprotein]

## Products
glycine; 5,10-methylenetetrahydrofolate; reduced electron-transfer flavoprotein

## Pathways
Glycine, serine and threonine metabolism (map00260)
One carbon pool by folate (map00670)
Metabolic pathways (map01100)

## Comment
A flavoprotein (FMN) found in eukaryotes. In the absence of tetrahydrofolate the enzyme produces formaldehyde. cf. EC 1.5.3.1, sarcosine oxidase (formaldehyde-forming), and EC 1.5.3.24, sarcosine oxidase (5,10-methylenetetrahydrofolate-forming).

## Orthologs
sarcosine dehydrogenase (SARDH, K00314): human SARDH

## History
EC 1.5.8.3 created 1972 as EC 1.5.99.1, transferred 2012 to EC 1.5.8.3, modified 2022

## References
HOSKINS DD and MACKENZIE CG. Solubilization and electron transfer flavoprtein requirement of mitochondrial sarcosine dehydrogenase and dimethylglycine dehydrogenase. J Biol Chem 236:177-83 (1961) PMID:13716069
FRISELL WR and MACKENZIE CG. Separation and purification of sarcosine dehydrogenase and dimethylglycine dehydrogenase. J Biol Chem 237:94-8 (1962) PMID:13895406
Wittwer AJ and Wagner C. Identification of the folate-binding proteins of rat liver mitochondria as dimethylglycine dehydrogenase and sarcosine dehydrogenase. Flavoprotein nature and enzymatic properties of the purified proteins. J Biol Chem 256:4109-15 (1981) PMID:6163778
Steenkamp DJ and Husain M. The effect of tetrahydrofolate on the reduction of electron transfer flavoprotein by sarcosine and dimethylglycine dehydrogenases. Biochem J 203:707-15 (1982) PMID:6180732
